HTR3A-HTR3C complex
Homo sapiens, CORUM

Functions: serotonin receptor signaling pathway; protein localization to presynaptic membrane; ligand-gated ion channel signaling pathway
Cell line: HEK293 cells
Purification: pull down; fluorescence microscopy
Reference: PMID 17392525

Subunits (2):
- HTR3A (5-hydroxytryptamine receptor 3A): 5-hydroxytryptamine receptor 3A
- HTR3C (5-hydroxytryptamine receptor 3C): 5-hydroxytryptamine receptor 3C
